Organism: Candida tropicalis MYA 3404
Source: YEASTRACT+
Targets: 5 genes: 0 with DNA binding evidence, 5 with expression evidence, 0 with both
Sign: positive means that the factor raises the gene's expression

RT-PCR WT vs. TF mutant (indirect evidence; PMID 32712662). Strain MYA3404. Condition: Minimal medium with GlcNAc and galactose. Genes positively regulated (5):
CTRG_03726, CTRG_03727, CTRG_02217, CTRG_04727, CTRG_03728

RT-qPCR (indirect evidence; PMID 32712662). Strain YL1978. Condition: Cells grown in YPD 30ºC, then in minimal medium treated with 50mM GlcNAc at 30ºC for 30 minutes. Genes positively regulated (5):
CTRG_03726, CTRG_03727, CTRG_02217, CTRG_04727, CTRG_03728

Regulon: CTRG_01069 regulon
Systematic name: CTRG_01069
Product: Rep1p
